Enzyme: Transferred to 1.14.14.128
EC 1.14.13.203
Class: Oxidoreductases > Acting on paired donors, with incorporation or reduction of molecular oxygen > With NADH or NADPH as one donor, and incorporation of one atom of oxygen into the other donor

## Reactions in KEGG
- Farnesoic acid + [Reduced NADPH---hemoprotein reductase] + Oxygen <=> Juvenile hormone III acid + [Oxidized NADPH---hemoprotein reductase] + H2O (R10925)

## Comment
- Transferred entry: farnesoate epoxidase. Now EC 1.14.14.128, farnesoate epoxidase

## History
- EC 1.14.13.203 created 2015, deleted 2018
